Drug: Quinidine gluconate (USP)
KEGG drug D00642
Also called: Quinaglute (TN)

## Properties
* Formula: C20H24N2O2. C6H12O7
* Exact mass: 520.2421
* Mol weight: 520.57

## Efficacy
* Antiarrhythmic, Sodium channel blocker

## Targets
* SCN1A
* SCN2A
* SCN3A
* SCN4A
* SCN5A
* SCN8A
* SCN9A
* SCN10A
* SCN11A

## Pathways of the targets
* Adrenergic signaling in cardiomyocytes (hsa04261)
* Dopaminergic synapse (hsa04728)

## Class
* Cardiovascular agent
* DG01653  Antiarrhythmics
* DG01652  Class I antiarrhythmic agent
* DG01649  Class Ia antiarrhythmic agent

## Classification
* Anatomical Therapeutic Chemical (ATC) classification > C CARDIOVASCULAR SYSTEM > C01 CARDIAC THERAPY > C01B ANTIARRHYTHMICS, CLASS I AND III > C01BA Antiarrhythmics, class Ia > C01BA01 Quinidine
* USP drug classification > Cardiovascular Agents > Antiarrhythmics > Vaughn Williams-Class I > Quinidine
* Drug groups > Cardiovascular agent > DG01653  Antiarrhythmics > DG01652  Class I antiarrhythmic agent > DG01649  Class Ia antiarrhythmic agent > DG00192  Quinidine
* Drug classes > Cardiovascular agent > DG01653  Antiarrhythmics
* Target-based classification of drugs > Ion channels > Voltage-gated ion channels > Sodium channels > SCN1A
* Target-based classification of drugs > Ion channels > Voltage-gated ion channels > Sodium channels > SCN2A
* Target-based classification of drugs > Ion channels > Voltage-gated ion channels > Sodium channels > SCN3A
* Target-based classification of drugs > Ion channels > Voltage-gated ion channels > Sodium channels > SCN4A
* Target-based classification of drugs > Ion channels > Voltage-gated ion channels > Sodium channels > SCN5A
* Target-based classification of drugs > Ion channels > Voltage-gated ion channels > Sodium channels > SCN8A
* Target-based classification of drugs > Ion channels > Voltage-gated ion channels > Sodium channels > SCN9A
* Target-based classification of drugs > Ion channels > Voltage-gated ion channels > Sodium channels > SCN10A
* Target-based classification of drugs > Ion channels > Voltage-gated ion channels > Sodium channels > SCN11A
* Pharmacogenomic biomarkers [br08341.html] > Polymorphisms and mutations affecting drug response

## Comment
* ATC code: C01BA01
* Chemical structure group: DG00192
* Product (DG00192): D00642<US> D02272<JP/US>

## Cross-references
* CAS: 7054-25-3
* PubChem: 7847708
* LigandBox: D00642
* NIKKAJI: J231.528I
